1,2-diacyl-sn-glycero-3-phosphocholine(1+) (Saccharomyces cerevisiae): relations recorded in KEGG
Pathway Commons derived these pairs by rule from the database's reactions. Any PMIDs belong to those reactions, and may not test the pair.

1,2-diacyl-sn-glycero-3-phosphocholine(1+) is produced from acyl-CoA [PMID 16243729, 16704971, 16864775, 17182612, 18195019, 18458083 and 1 more].
1,2-diacyl-sn-glycero-3-phosphocholine(1+) is used to produce fatty acid.